Automatic matches of the figure's words to Homo sapiens gene names (unchecked): BAK1, YWHAQ, BIN2

Caption: A model for the BR signaling pathway in Arabidopsis. Arrows and bars represent actions of promotion and inhibition, respectively. BR binds to the extracellular domain of the BRI1 receptor kinase to increase its kinase activity and induce dimerization with and phosphorylation of the BAK1 receptor kinase. The signal is transduced through an unknown mechanism to inhibit BIN2 kinase or activate BSU1 phosphatase, leading to dephosphorylation of BZR1 and BZR2/BES1 (denoted together as BZR1/2). BIN2 phosphorylation of BZR1/2 (pBZR1/2, phosphorylated BZR1 or BZR2/BES1) inhibits its DNA binding, targets it for proteasomal degradation, and increases its cytoplasmic retention by promoting binding to the 14-3-3 proteins. BR-induced dephosphorylation increases nuclear accumulation and DNA binding activity of BZR1 and BZR2/BES1, leading to BR-responsive gene expression and growth responses ().
Paper: Proteomics Studies of Brassinosteroid Signal Transduction Using Prefractionation and Two-dimensional DIGE. Wenqiang Tang, et al. Mol Cell Proteomics. 2008 Apr;7(4):728-738. PMC2401332, F1
Pathway figure: Proteomics Studies of Brassinosteroid Signal Transduction Using Prefractionation and Two-dimensional DIGE
